A compound

Properties
  Formula: C14H12O3
  Exact mass: 228.0786
  Mol weight: 228.24

Classification
  Phytochemical compounds > Polyketides > Pyrones > alpha-Pyrones

Name of this compound: 5,6-Dehydrokawain
KEGG compound C09925

Cross-references
  CAS: 1952-41-6 15345-89-8
  PubChem: 12111
  ChEBI: 1995
  KNApSAcK: C00002987 C00029550
  J-GLOBAL: J13.042G
